phycocyanobilin biosynthesis (MetaCyc pathway; reactions matched in BKMS-react)

- phycocyanobilin:ferredoxin oxidoreductase (EC 1.3.7.5): (3Z)-phycocyanobilin + 4 oxidized ferredoxin = biliverdin IXalpha + 4 reduced ferredoxin
   note: natural substrates, generic, protein
   ids: KEGG R05817; MetaCyc 1.3.7.5-RXN; BRENDA BR40356
- heme oxygenase (biliverdin-producing, ferredoxin) (EC 1.14.15.20): protoheme + 6 reduced ferredoxin [iron-sulfur] cluster + 3 O2 + 6 H+ = biliverdin + Fe2+ + CO + 6 oxidized ferredoxin [iron-sulfur] cluster + 3 H2O
   note: natural substrates, generic, protein
   ids: MetaCyc RXN-17523; BRENDA BR51703
-  (EC 5.2.1): (2R,3Z)-phycocyanobilin = (2R,3E)-phycocyanobilin
   note: natural substrates
   ids: MetaCyc RXN-15986
Gene names in square brackets are Swiss-Prot proteins with that EC number.